Kinetic measurements of one enzymatic reaction
Homo sapiens: chymase (EC 3.4.21.39), CMA1 (P23946). Source: Multiple Determinants for theH igh Substrate Specificity of an Angiotensin II-forming Chymase from the Human Heart (PMID 1918036).
  - forward direction; tissue heart; rate law Michaelis-Menten; recombinant; pH 8, 37 °C; concentration(unknown compound) 1.08e-10 to 2.165e-09 M, concentration(Angiotensin I) 1e-05 to 0.0007 M, kcat 100 ± 2 s^-1, Km(Angiotensin I) 0.0001 ± 1e-05 M, kcat/Km(Angiotensin I) 1e+06 M^-1 s^-1

Reaction: H2O + Angiotensin I <-> Angiotensin II + His-Asp (SABIO-RK)
MetaNetX Reaction: MNXR130912